Pathway figure: Exploring New Therapeutic Pathways in Pulmonary Hypertension. Metabolism, Proliferation, and Personalized Medicine
Paper: Exploring New Therapeutic Pathways in Pulmonary Hypertension. Metabolism, Proliferation, and Personalized Medicine. M. Patricia George, et al. Am J Respir Cell Mol Biol. 2020 Sep;63(3):279-292. PMC7462335, F5
Text mining of the figure suggests these Homo sapiens genes: FGF2, EGF, EGFR, APP, MTOR, TGFB1, PTEN, GSK3B, ILK, ARC, BAX, STAT3, HIF1A, CCND1, TERT

Caption: (A) There are shared pathways of cellular proliferation in tumorigenesis and pulmonary vascular disease, leading to sustained proliferative signaling, evasion of growth suppressors, apoptosis resistance, limitless replicative potential, and genome instability and mutation. 53BP1 = p53-binding protein 1; AKT = v-akt murine thymoma viral oncogene homolog; ARC = apoptosis repressor with caspase recruitment domain; Bax = Bcl-2–associated X protein; Bim = Bcl-2–interacting mediator of cell death; Chr. = chromosome; EGF = epidermal growth factor; EGFR = EGF receptor; FGF-2 = fibroblast growth factor 2; FGFR = FGF receptor; γ-H2AX = histone H2A variant H2AX phosphorylated at Ser-139; HIPPO = MAPK = mitogen-activated protein kinase; p21WAF1 = cyclin-dependent kinase inhibitor 1A; p27KIP1 = cyclin-dependent kinase inhibitor 1B; p53 = tumor protein 53; PARP-1 = poly(ADP-ribose) polymerase 1; PTEN = phosphatase and tensin homolog; RB = retinoblastoma; Stat3 = signal transducer and activator of transcription 3; TERT = telomerase reverse transcriptase; TGF-β1 = transforming growth factor-β1; VEGF = vascular endothelial growth factor. (B) Molecular pathway cross-talk illustrates the challenge of interfering with signaling pathways at the receptor level and perhaps highlights the concept of targeting downstream cell signaling hubs and transcription factors that lead to proproliferative, prosurvival signaling. Reprinted from Reference . 4EBP1 = 4R-binding protein 1; AC = adenylyl cyclase; BMPR = bone morphogenetic protein receptor; CREB = cyclic AMP–responsive element binding protein; eNOS = endothelial nitric oxide synthase; ERK = extracellular signal–regulated kinase; GPCR = G protein–coupled receptor; GSK3β = GSK 3β; HES = hairy/enhancer of split; ICD = intracellular domain; ILK = integrin-linked kinase; JAK = Janus kinase; MEK = mitogen-activated protein kinase kinase; mTORC1 = mTOR complex 1; mTORC2 = mTOR complex 2; MyoD = myogenic differentiation 1; PKA = protein kinase A; RAF = rapidly accelerated fibrosarcoma; RAS = rat sarcoma; RTK = receptor tyrosine kinase; S6K1 = p70 S6 kinase 1; STAT3 = signal transducer and activator of transcription 3; TF = transcription factor; TGF-βR = TGF-β receptor; TNFR = TNF receptor.
